Reaction: NAD+ + 2-Hydroxy-2-phenylacetaldehyde <-> NADH + H+ + Phenylglyoxal (SABIO-RK)

Ovis aries: L-iditol 2-dehydrogenase (EC 1.1.1.14), SORD (P07846). Source: Substrate specificity of sheep liver sorbitol dehydrogenase (PMID 9461546).
  NAD+ + 2-Hydroxy-2-phenylacetaldehyde => H+ + NADH + Phenylglyoxal; tissue liver